MNXR166437: quinoline 2-oxidoreductase

Reaction: AH2 + 7-hydroxyquinolin-2(1H)-one = A + quinolin-7-ol + H2O
Not balanced or not checked.
Compounds:
- AH2 (MNXM1105763; chebi:17499), H4*, charge 0, SMILES [H][*]([H])([H])[H]
- 7-hydroxyquinolin-2(1H)-one (MNXM1363666; chebi:48987), C9H7NO2, charge 0, SMILES O=C1C=CC2=CC=C(O)C=C2N1
- A (MNXM35; chebi:13193), H4*, charge 0, SMILES [H][*]([H])([H])[H]
- quinolin-7-ol (MNXM7730; chebi:48980), C9H7NO, charge 0, SMILES OC1=CC2=NC=CC=C2C=C1
- H2O (WATER; mnx:WATER), H2O, charge 0, SMILES [H]O[H]
EC numbers: 1.3.99.17 (quinoline 2-oxidoreductase)

The same reaction in each source database:
- Rhea 25920: quinolin-7-ol + A + H2O = 7-hydroxyquinolin-2(1H)-one + AH2
